# Isothiocyanate + H2O <=> Amine + Carbonyl sulfide
KEGG reaction R13781

Equation
Isothiocyanate + H2O <=> Amine + Carbonyl sulfide

Substrate-product pairs
Amine / Isothiocyanate (RC03623)

Pathways
Glucosinolate metabolism (map00966)

Orthologs
isothiocyanate hydrolase (saxA, K29249)

Comment
isothiocyanate hydrolase

References
van den Bosch TJM et al. Functional Profiling and Crystal Structures of Isothiocyanate Hydrolases Found in Gut-Associated and Plant-Pathogenic Bacteria. Appl Environ Microbiol 84:AEM.00478-18 (2018) PMID:29752272
